# Guanabenz acetate (JP19/USP)
KEGG drug D00605
Also called: Wytensin (TN)

[Properties]
  Formula: C8H8Cl2N4. C2H4O2
  Exact mass: 290.0337
  Mol weight: 291.13

[Efficacy]
  Antihypertensive, alpha2-Adrenergic receptor agonist

[Targets]
  ADRA2

[Pathways of the targets]
  Neuroactive ligand-receptor interaction (hsa04080)

[Class]
  Cardiovascular agent
  DG01738  Centrally-acting antiadrenergic
  DG03231  Antihypertensive

[Classification]
  Therapeutic category of drugs in Japan > 2  Agents affecting individual organs > 21  Cardiovascular agents > 214  Antihypertensives > 2149  Others
  Drug groups > Cardiovascular agent > DG01738  Centrally-acting antiadrenergic > DG01230  Guanabenz
  Drug groups > Cardiovascular agent > DG03231  Antihypertensive > DG01230  Guanabenz
  Target-based classification of drugs > G Protein-coupled receptors > Rhodopsin family > Adrenaline > ADRA2
  Drugs listed in the Japanese Pharmacopoeia > Chemicals

[Comment]
  Guanidine derivative
  Therapeutic category: 2149
  Chemical structure group: DG01230
  Product (DG01230): D00605<JP>

[Cross-references]
  CAS: 23256-50-0
  PubChem: 7847671
  ChEBI: 5554
  LigandBox: D00605
  J-GLOBAL: J264.745A
